Pathway: XMP biosynthesis via salvage pathway
Organism: Shigella flexneri

Class: Purine metabolism

Sub-pathway: XMP from xanthine
Step 1 of 1: Xanthine-guanine phosphoribosyltransferase, gene gpt (SF0286), UniProt P0A9M7, EC 2.4.2.-, 2.4.2.22
  guanine + 5-phospho-alpha-D-ribose 1-diphosphate => GMP + diphosphate [RHEA:25424]
  xanthine + 5-phospho-alpha-D-ribose 1-diphosphate => XMP + diphosphate [RHEA:10800]
  hypoxanthine + 5-phospho-alpha-D-ribose 1-diphosphate => IMP + diphosphate [RHEA:17973]
  Cofactors: Mg(2+)
  Location: Cell inner membrane; Peripheral membrane protein
  Function: Purine salvage pathway enzyme that catalyzes the transfer of the ribosyl-5-phosphate group from 5-phospho-alpha-D-ribose 1-diphosphate (PRPP) to the N9 position of the 6-oxopurines guanine and xanthine to form the corresponding ribonucleotides GMP (guanosine 5'-monophosphate) and XMP (xanthosine 5'-monophosphate), with the release of PPi. To a lesser extent, also acts on hypoxanthine.
  Evidence for the pathway: by sequence model
